MNXR149976: R07560

Reaction: all-trans-beta-carotene = Isorenieratene
Not balanced or not checked.
Compounds:
- all-trans-beta-carotene (MNXM1108250; chebi:17579), C40H56, charge 0, SMILES CC1=C(/C=C/C(C)=C/C=C/C(C)=C/C=C/C=C(C)/C=C/C=C(C)/C=C/C2=C(C)CCCC2(C)C)C(C)(C)CCC1
- Isorenieratene (MNXM7453; chebi:80196), C40H48, charge 0, SMILES CC1=CC=C(C)C(/C=C/C(C)=C/C=C/C(C)=C/C=C/C=C(C)/C=C/C=C(C)/C=C/C2=C(C)C(C)=CC=C2C)=C1C

The same reaction in each source database:
- ModelSEED rxn07391 (R07560): beta-Carotene = 8 H+ + Isorenieratene
